Pathway: L-histidine degradation into L-glutamate
Organism: Shouchella clausii (strain KSM-K16) (Alkalihalobacillus clausii)

Class: Amino-acid degradation

Sub-pathway: N-formimidoyl-L-glutamate from L-histidine
Step 1 of 3: Histidine ammonia-lyase, gene hutH (ABC3933), UniProt Q5WAZ6, EC 4.3.1.3
  L-histidine = trans-urocanate + NH4(+) [RHEA:21232]
  Location: Cytoplasm
  Evidence for the pathway: by sequence model
Step 2 of 3: Urocanate hydratase, gene hutU (ABC3330), UniProt Q5WCP7, EC 4.2.1.49
  4-imidazolone-5-propanoate = trans-urocanate + H2O [RHEA:13101]
  Cofactors: NAD(+)
  Location: Cytoplasm
  Function: Catalyzes the conversion of urocanate to 4-imidazolone-5-propionate.
  Evidence for the pathway: by sequence model
Step 3 of 3: Imidazolonepropionase, gene hutI (ABC3329), UniProt Q5WCP8, EC 3.5.2.7
  4-imidazolone-5-propanoate + H2O = N-formimidoyl-L-glutamate [RHEA:23660]
  Cofactors: Zn(2+), Fe(3+)
  Location: Cytoplasm
  Function: Catalyzes the hydrolytic cleavage of the carbon-nitrogen bond in imidazolone-5-propanoate to yield N-formimidoyl-L-glutamate. It is the third step in the universal histidine degradation pathway.
  Evidence for the pathway: by sequence model
